# wingless-type MMTV integration site family, member 5B (WNT5B)
Organism: Homo sapiens

Receptors in cell-cell communication lists:
1. FZD 1-10: listed by Kirouac 2010